trans-4,5-Dihydroxy-4,5-dihydropyrene
KEGG compound C18255
Also called: trans-4,5-Pyrenedihydrodiol

Properties
Formula: C16H12O2
Exact mass: 236.0837
Mol weight: 236.26

Reactions
Pyrene-4,5-oxide + H2O <=> trans-4,5-Dihydroxy-4,5-dihydropyrene (R09168, EC 3.3.2.-)

Pathways
Polycyclic aromatic hydrocarbon degradation (map00624)
Microbial metabolism in diverse environments (map01120)

Cross-references
CAS: 56183-12-1
PubChem: 103061437
ChEBI: 81606
